Organism: Homo sapiens
Source: DisGeNet, disease

Members (25):
- ACVR1, AR, BRAF, DLL3, ESR1, ESR2, FGFR1, HEY1, HEY2, HGF, HIF1A, KIAA1549, KRAS, LATS1, LATS2, MET, MMP3, MMP9, NCOA3, NDRG1, NF1, NOTCH1, NOTCH2, NTRK2, PTPN11

Category: Juvenile Pilocytic Astrocytoma